Organism: Homo sapiens
Source: CORUM
Cell line: placenta cells
Purification: x-ray crystallography
Reference: PMID 16698036

Subunits (2):
- HEXA (hexosaminidase subunit alpha): Beta-hexosaminidase subunit alpha
- HEXB (hexosaminidase subunit beta): Beta-hexosaminidase subunit beta

Complex: HEXA-HEXB complex
Synonyms: beta-hexosaminidase A complex
Functions: hydrolase activity, hydrolyzing O-glycosyl compounds; beta-N-acetylhexosaminidase activity; carbohydrate metabolic process; glycosphingolipid metabolic process; glycosaminoglycan metabolic process
